Human Alpha-defensin 6 (HD6) suppresses CRC proliferation and metastasis through abolished EGF/EGFR signaling pathway
Human α-defensin 6 (HD6) suppresses CRC proliferation and metastasis through abolished EGF/EGFR signaling pathway. Po-Li Wei, et al. Int J Med Sci. 2022;19(1):34-46. PMC8692109, F8

Schematic plot summarizing regulation of HD6 in colorectal cancer, showing how HD6 may compete with EGF binding to EGFR to inhibit the MAPK pathway, resulting in inhibition of proliferation and metastasis.

Candidate Homo sapiens genes, from OCR of the figure and alias matching: DEF6, CCNA2, EGFR, EGF
